Protein: KCNQ5 (potassium voltage-gated channel subfamily Q member 5)
Species: Homo sapiens
Database: PhosphoSitePlus regulatory sites
Protein type: Channel, potassium; Membrane protein, integral; Membrane protein, multi-pass
UniProt: Q9NR82

Modified sites with a known effect (1):
- S88 phosphorylation: GKQGARMsLLGKPLS | function: activity, induced | PMID 30061510
